Category: Craniofacial ulnar renal syndrome
Organism: Homo sapiens
Source: DisGeNet, disease

Members (3):
1. COLEC10, COLEC11, MASP1